Reaction: Gamma glutamyl diaminopropane (MNXM1093023) + O2 (MNXM735438) + H2O (WATER) = Gamma glutamyl beta Aminopropion aldehyde (MNXM1093032) + NH4(+) (MNXM729302) + H2O2 (MNXM732620)
Not balanced or not checked.
Compounds:
- Gamma glutamyl diaminopropane (MNXM1093023; biggM:gg13dampp)
- O2 (MNXM735438; chebi:15379), O2, charge 0, SMILES O=O
- H2O (WATER; mnx:WATER), H2O, charge 0, SMILES [H]O[H]
- Gamma glutamyl beta Aminopropion aldehyde (MNXM1093032; biggM:ggbamppal)
- NH4(+) (MNXM729302; chebi:28938), H4N, charge 1, SMILES [H][N+]([H])([H])[H]
- H2O2 (MNXM732620; chebi:16240), H2O2, charge 0, SMILES [H]OO[H]

The same reaction in each source database:
- BiGG: Hydrogen peroxide + Ammonium + Gamma glutamyl beta Aminopropion aldehyde = H2O H2O + O2 O2 + Gamma glutamyl diaminopropane

Names: Gamma glutamyl diaminopropane oxidase

Source identifiers: BiGG GGDAPO
MetaNetX MNXR157562
